# The Tripartite Attachment Complex 40 (TAC40) Family (TC 9.B.177)

Transporter Classification Database family. Class 9: Incompletely Characterized Transport Systems; subclass 9.B: Putative transport proteins. 2 transport systems.

9.B.177.1.1  The tripartite attachment complex 40 (TAC40) protein of 359 aas and 12 putative β-strands in a β-barrel. It is involved mitochondrial genome inheritance and is present in the outer mitochondrial membrane (Schnarwiler et al. 2014). It is a mitochondrial porin and may represent a class of porins distinct from VDAC, Tom40 and the fungal MDM10 protein (all in family 1.B.8).
  Example: TAC40 of Trypanosoma brucei [Euglenozoa]
  Protein: Q581S0 - Putative uncharacterized protein - Trypanosoma brucei brucei (strain 927/4 GUTat10.1)

9.B.177.1.2  Uncharacterized protein of 269 aas and ~10 β-strands (may be a fragment).
  Example: UP of Angomonas deanei [Euglenozoa]
  Protein: S9VAZ9 - Uncharacterized protein - Angomonas deanei